Lipopolysaccharide biosynthesis in Leptospira borgpetersenii serovar Hardjo-bovis (strain JB197)

Class: Bacterial outer membrane biogenesis

Member: 3-deoxy-manno-octulosonate cytidylyltransferase, gene kdsB (LBJ_0338), UniProt Q04VK9, EC 2.7.7.38
  3-deoxy-alpha-D-manno-oct-2-ulosonate + CTP = CMP-3-deoxy-beta-D-manno-octulosonate + diphosphate [RHEA:23448]
  Location: Cytoplasm
  Evidence for the pathway: by sequence model
